Protein: ERF (ETS2 repressor factor)
Species: Homo sapiens
Database: PhosphoSitePlus regulatory sites
Protein type: DNA-binding; Transcription factor
UniProt: P50548

Modified sites with a known effect (4):
- S161 phosphorylation: SPTEDPRsPPACSSS | function: intracellular localization | process: cell cycle regulation | PMID 10330152
- S246 phosphorylation: RGGPEPLsPFPVSPL | function: intracellular localization | process: cell cycle regulation | PMID 10330152; 14729966
- S251 phosphorylation: PLSPFPVsPLAGPGS | function: intracellular localization | process: cell cycle regulation | PMID 10330152; 14729966
- T526 phosphorylation: GEAGGPLtPRRVSSD | function: intracellular localization | process: cell cycle regulation; transcription, induced | PMID 10330152; 14729966; 7588608
